Bucladesine
Bos taurus, Comparative Toxicogenomics Database, MeSH D003994

Bucladesine results in decreased expression of mRNA:
- PRKG1 (PMID 9366573)

Bucladesine results in increased expression of protein:
- TH (PMID 15486222)

Interactions in context:
- FGF9 protein inhibits the reaction [Bucladesine results in increased abundance of Progesterone] (PMID 22872763)
- FGF9 protein inhibits the reaction [IGF1 protein promotes the reaction [Bucladesine results in increased abundance of Androstenedione]] (PMID 22872763)
- FGF9 protein inhibits the reaction [IGF1 protein promotes the reaction [Bucladesine results in increased abundance of Progesterone]] (PMID 22872763)
- IGF1 protein promotes the reaction [Bucladesine results in increased abundance of Androstenedione] (PMID 22872763)
- IGF1 protein promotes the reaction [Bucladesine results in increased abundance of Progesterone] (PMID 22872763)
